Causal activity model. Organism: Danio rerio.

1. activity of tgfbr3 [mutant phenotype: PMID 34228380]
   is causally upstream of or within bone mineralization [mutant phenotype: PMID 34228380]

Gene products: tgfbr3

Model: Bone mineralization enabled by tgfbr3 Drer